4,4'-cyclohexylidenebisphenol
Homo sapiens, Comparative Toxicogenomics Database, MeSH C570106

4,4'-cyclohexylidenebisphenol results in increased activity of protein:
- NR1I3 (PMID 28927721)

Interactions in context:
- CYP1A2 protein results in increased glutathionylation of 4,4'-cyclohexylidenebisphenol (PMID 23470418)
- CYP1A2 protein results in increased glutathionylation of 4,4'-cyclohexylidenebisphenol metabolite (PMID 23470418)
- CYP1A2 protein results in increased hydroxylation of 4,4'-cyclohexylidenebisphenol (PMID 23470418)
- CYP2C19 protein results in increased glutathionylation of 4,4'-cyclohexylidenebisphenol (PMID 23470418)
- CYP2C19 protein results in increased glutathionylation of 4,4'-cyclohexylidenebisphenol metabolite (PMID 23470418)
- CYP2C19 protein results in increased hydroxylation of 4,4'-cyclohexylidenebisphenol (PMID 23470418)
- CYP2C8 protein results in increased glutathionylation of 4,4'-cyclohexylidenebisphenol (PMID 23470418)
- CYP2C8 protein results in increased glutathionylation of 4,4'-cyclohexylidenebisphenol metabolite (PMID 23470418)
- CYP2C8 protein results in increased hydroxylation of 4,4'-cyclohexylidenebisphenol (PMID 23470418)
- CYP2C9 protein results in increased glutathionylation of 4,4'-cyclohexylidenebisphenol (PMID 23470418)
- CYP2C9 protein results in increased glutathionylation of 4,4'-cyclohexylidenebisphenol metabolite (PMID 23470418)
- CYP2C9 protein results in increased hydroxylation of 4,4'-cyclohexylidenebisphenol (PMID 23470418)
- CYP2E1 protein results in increased glutathionylation of 4,4'-cyclohexylidenebisphenol (PMID 23470418)
- CYP2E1 protein results in increased hydroxylation of 4,4'-cyclohexylidenebisphenol (PMID 23470418)
- CYP3A4 protein results in increased glutathionylation of 4,4'-cyclohexylidenebisphenol (PMID 23470418)
- CYP3A4 protein results in increased glutathionylation of 4,4'-cyclohexylidenebisphenol metabolite (PMID 23470418)
- CYP3A4 protein results in increased hydroxylation of 4,4'-cyclohexylidenebisphenol (PMID 23470418)
